Organism: Arabidopsis thaliana
EC: 3.1.1.80

Reactions catalysed:
17-O-Acetylnorajmaline + Water => Norajmaline + Acetic acid

Enzyme or complex: Acetylajmaline esterase (GDSL esterase/lipase At1g28600, At1g28600, UniProt Q94F40)